Compound: UDP-L-arabinose
KEGG compound C00935
Also called: UDP-L-arabinopyranose; UDP-beta-L-arabinopyranose

Properties:
- Formula: C14H22N2O16P2
- Exact mass: 536.0445
- Mol weight: 536.28

Reactions:
- UDP-L-arabinose <=> UDP-D-xylose (R01473, EC 5.1.3.5)
- UDP-D-galacturonate <=> UDP-L-arabinose + CO2 (R02636, EC 4.1.1.67)
- UTP + beta-L-Arabinose 1-phosphate <=> Diphosphate + UDP-L-arabinose (R03077, EC 2.7.7.64)
- UDP-L-arabinose <=> Pentosan + UDP (R03079)
- UDP-L-arabinose + Indole-3-acetyl-myo-inositol <=> UDP + Indol-3-ylacetyl-myo-inositol L-arabinoside (R04335, EC 2.4.2.34)
- UDP-L-arabinose <=> UDP-L-arabinofuranose (R09009, EC 5.4.99.30, 5.4.99.9)

Pathways:
- Amino sugar and nucleotide sugar metabolism (map00520)
- Metabolic pathways (map01100)
- Biosynthesis of nucleotide sugars (map01250)

Modules:
- UDP-Xyl/L-Ara biosynthesis, UDP-Glc => UDP-Xyl => UDP-L-Ala (M00997)
- UDP-L-Ara biosynthesis, L-Ala => UDP-L-Ala (M00998)

Classification:
- Nucleotide sugars [br08020.html] > Monosaccharides vs nucleotides

Comment:
- Same as: G11111

Cross-references:
- PubChem: 4187
- ChEBI: 17983
- J-GLOBAL: J1.270.526C
